Pathway: UDP-N-acetyl-alpha-D-glucosamine biosynthesis
Organism: Desulforudis audaxviator (strain MP104C)

Class: Nucleotide-sugar biosynthesis

Sub-pathway: N-acetyl-alpha-D-glucosamine 1-phosphate from alpha-D-glucosamine 6-phosphate (route II)
Step 2 of 2: Bifunctional protein GlmU, gene glmU (Daud_0068), UniProt B1I194, EC 2.7.7.23, 2.3.1.157
  alpha-D-glucosamine 1-phosphate + acetyl-CoA = N-acetyl-alpha-D-glucosamine 1-phosphate + CoA + H(+) [RHEA:13725]
  N-acetyl-alpha-D-glucosamine 1-phosphate + UTP + H(+) = UDP-N-acetyl-alpha-D-glucosamine + diphosphate [RHEA:13509]
  Cofactors: Mg(2+)
  Location: Cytoplasm
  Function: Catalyzes the last two sequential reactions in the de novo biosynthetic pathway for UDP-N-acetylglucosamine (UDP-GlcNAc). The C-terminal domain catalyzes the transfer of acetyl group from acetyl coenzyme A to glucosamine-1-phosphate (GlcN-1-P) to produce N-acetylglucosamine-1-phosphate (GlcNAc-1-P), which is converted into UDP-GlcNAc by the transfer of uridine 5-monophosphate (from uridine 5-triphosphate), a reaction catalyzed by the N-terminal domain.
  Evidence for the pathway: by sequence model

Sub-pathway: UDP-N-acetyl-alpha-D-glucosamine from N-acetyl-alpha-D-glucosamine 1-phosphate
Step 1 of 1: Bifunctional protein GlmU, gene glmU (Daud_0068), UniProt B1I194, EC 2.7.7.23, 2.3.1.157
  alpha-D-glucosamine 1-phosphate + acetyl-CoA = N-acetyl-alpha-D-glucosamine 1-phosphate + CoA + H(+) [RHEA:13725]
  N-acetyl-alpha-D-glucosamine 1-phosphate + UTP + H(+) = UDP-N-acetyl-alpha-D-glucosamine + diphosphate [RHEA:13509]
  Cofactors: Mg(2+)
  Location: Cytoplasm
  Function: Catalyzes the last two sequential reactions in the de novo biosynthetic pathway for UDP-N-acetylglucosamine (UDP-GlcNAc). The C-terminal domain catalyzes the transfer of acetyl group from acetyl coenzyme A to glucosamine-1-phosphate (GlcN-1-P) to produce N-acetylglucosamine-1-phosphate (GlcNAc-1-P), which is converted into UDP-GlcNAc by the transfer of uridine 5-monophosphate (from uridine 5-triphosphate), a reaction catalyzed by the N-terminal domain.
  Evidence for the pathway: by sequence model
